LRRC7: innate immunity interactions
Curated in InnateDB. Organism: Homo sapiens.

CTNNB1 physically interacts with LRRC7 (physical interaction). anti tag coimmunoprecipitation, kidney cell line, PMID 17581699; gst pull down, renal glomerulus, PMID 17581699
LRRC7 physically interacts with Actn1 (physical interaction). two hybrid, PMID 17581699
LRRC7 physically interacts with Ctnnb1 (physical interaction). two hybrid, PMID 17581699
LRRC7 physically interacts with Pkp4 (physical interaction). two hybrid, PMID 17581699